# Sodium channel protein type 3 subunit alpha (gene SCN3A, UniProt Q9NY46, HMDBP09082, locus 2q24); also called Sodium channel protein brain III subunit alpha, Sodium channel protein type III subunit alpha, Voltage-gated sodium channel subtype III, Voltage-gated sodium channel subunit alpha Nav1.3

Organism: Homo sapiens
Location: Membrane; Multi-pass membrane protein
General function: Involved in ion channel activity
Specific function: Mediates the voltage-dependent sodium ion permeability of excitable membranes. Assuming opened or closed conformations in response to the voltage difference across the membrane, the protein forms a sodium-selective channel through which Na(+) ions may pass in accordance with their electrochemical gradient
Domains: Ion_trans (PF00520), Na_trans_assoc (PF06512)

## Associated metabolites
Sodium; Zonisamide (PMID 20025128, 18433351, 20001433, 14704463, 19948168, 15511691, 19557119); Glucagon

## Gene Ontology
Component: macromolecular complex; voltage-gated sodium channel complex; sodium channel complex; cation channel complex; ion channel complex; cell part; protein complex; membrane
Function: cation channel activity; voltage-gated sodium channel activity; sodium channel activity; transporter activity; ion channel activity; ion transmembrane transporter activity; substrate-specific transmembrane transporter activity; transmembrane transporter activity
Process: transmembrane transport; establishment of localization; monovalent inorganic cation transport; sodium ion transport; cation transport; ion transport; transport

## References
PMID 15815621, PMID 10718198, PMID 15548568, PMID 12610651, PMID 11245985, PMID 9589372, PMID 8159690